# Targets of HOG1

Organism: Saccharomyces cerevisiae S288C
Source: Saccharomyces Genome Database

Activated targets (7):
- RPO21 (YDL140C), DNA-directed RNA polymerase II core subunit RPO21: cellular response to salt stress
- STL1 (YDR536W), glucose-inactivated glycerol proton symporter STL1: Northern assay, cellular response to salt stress
- SPT4 (YGR063C), transcription elongation factor SPT4: Western blot, cellular response to salt stress; cellular response to salt stress
- CTT1 (YGR088W), catalase T: Northern assay, cellular response to salt stress
- SPT5 (YML010W), transcription elongation factor SPT5: cellular response to salt stress
- ALD3 (YMR169C), aldehyde dehydrogenase (NAD(+)) ALD3: Northern assay, cellular response to salt stress
- GRE2 (YOL151W), methylglyoxal reductase (NADPH-dependent) GRE2: Northern assay, cellular response to salt stress

Targets with no stated sign (20):
- UBP13 (YBL067C), ubiquitin-specific protease UBP13: physical interaction, cellular response to sorbitol; cellular response to sorbitol
- GCS1 (YDL226C), GTPase-activating protein GCS1: physical interaction, cellular response to sorbitol; cellular response to sorbitol
- MFB1 (YDR219C), Mfb1p: cellular response to sorbitol
- YSP2 (YDR326C), Ysp2p: physical interaction, cellular response to sorbitol; cellular response to sorbitol
- PKH1 (YDR490C), serine/threonine protein kinase PKH1: cellular response to sorbitol
- SAP1 (YER047C), putative AAA family ATPase SAP1: cellular response to sorbitol
- PMD1 (YER132C), Pmd1p: cellular response to sorbitol
- HAC1 (YFL031W), transcription factor HAC1: cellular response to sorbitol
- HSF1 (YGL073W), stress-responsive transcription factor HSF1: physical interaction, cellular response to sorbitol; cellular response to sorbitol
- SPT6 (YGR116W), chromatin-remodeling histone chaperone SPT6: cellular response to salt stress
- TFG1 (YGR186W), transcription factor IIF subunit TFG1: cellular response to sorbitol
- STE20 (YHL007C), mitogen-activated protein kinase kinase kinase kinase STE20: cellular response to sorbitol
- KIC1 (YHR102W), putative serine/threonine protein kinase KIC1: physical interaction, cellular response to sorbitol; cellular response to sorbitol
- PAN1 (YIR006C), actin cytoskeleton-regulatory complex protein PAN1: physical interaction, cellular response to sorbitol
- VPS53 (YJL029C), Vps53p: cellular response to sorbitol
- NUP2 (YLR335W), nucleoporin NUP2: physical interaction, cellular response to sorbitol
- ORM2 (YLR350W), sphingolipid homeostasis protein ORM2: physical interaction, cellular response to sorbitol; cellular response to sorbitol
- PSP2 (YML017W), Psp2p: physical interaction, cellular response to sorbitol; cellular response to sorbitol
- FAR8 (YMR029C), Far8p: cellular response to sorbitol
- SOG2 (YOR353C), Sog2p: physical interaction, cellular response to sorbitol; cellular response to sorbitol

Regulator gene: YLR113W, mitogen-activated protein kinase HOG1
